Alzheimer disease (part 1 of 2)
KEGG reference pathway map05010
Class: Human Diseases > Neurodegenerative disease

Alzheimer disease (AD) is a chronic disorder that slowly destroys neurons and causes serious cognitive disability. AD is associated with senile plaques and neurofibrillary tangles (NFTs). Amyloid-beta (Abeta), a major component of senile plaques, has various pathological effects on cell and organelle function. To date genetic studies have revealed four genes that may be linked to autosomal dominant or familial early onset AD (FAD). These four genes include: amyloid precursor protein (APP), presenilin 1 (PS1), presenilin 2 (PS2) and apolipoprotein E (ApoE). All mutations associated with APP and PS proteins can lead to an increase in the production of Abeta peptides, specfically the more amyloidogenic form, Abeta42. It was proposed that Abeta form Ca2+ permeable pores and bind to and modulate multiple synaptic proteins, including NMDAR, mGluR5 and VGCC, leading to the overfilling of neurons with calcium ions. Consequently, cellular Ca2+ disruptions will lead to neuronal apoptosis, autophagy deficits, mitochondrial abnormality, defective neurotransmission, impaired synaptic plasticity and neurodegeneration in AD. FAD-linked PS1 mutation downregulates the unfolded protein response and leads to vulnerability to ER stress.

[Interactions and regulation]
APP binds NAE1 and APBB1.
APP inhibits GAPDH.
MAPT inhibits ND1 group (ND1, ND2, ND3, ND4, ND4L, ND5, ND6, NDUFV1, NDUFV2, NDUFV3, NDUFA1, NDUFA2, NDUFA3, NDUFA4, NDUFA5, NDUFA6, NDUFA7, NDUFA8, NDUFA9, NDUFA10, NDUFAB1, NDUFA11, NDUFA12, NDUFA13, NDUFB1, NDUFB2, NDUFB3, NDUFB4, NDUFB5, NDUFB6, NDUFB7, NDUFB8, NDUFB9, NDUFB10, NDUFB11, NDUFS1, NDUFS2, NDUFS3, NDUFS4, NDUFS5, NDUFS6, NDUFS7, NDUFS8, NDUFC1, NDUFC2).
Manganese(2+) inhibits SDHA group (SDHA, SDHB, SDHC, SDHD).
RTN3/RTN4 inhibits BACE1/BACE2.
Hg inhibits MME.
The complex of APOE + LPL activates LRP1.
Amyloid beta protein 40/Amyloid beta protein 42 activates PPID.
Amyloid beta protein 40/Amyloid beta protein 42 inhibits COX3 group (COX3, COX1, COX2, COX4, COX5A, COX5B, COX6A, COX6B, COX6C, COX7A, COX7B, COX7C, COX8) and HSD17B10.
PPID activates VDAC1 group (VDAC1, VDAC2, VDAC3, SLC25A4S, PPIF).
CYC activates CASP9.
CASP9 activates CASP3.
APAF1 activates CASP9.
Amyloid beta protein 40/Amyloid beta protein 42 activates TNFRSF6/TNFRSF1A, CHRM1 group (CHRM1, CHRM3, CHRM5, GRM5), AGER, GRIN1 group (GRIN1, GRIN2A, GRIN2B, GRIN2C, GRIN2D), CACNA1C group (CACNA1C, CACNA1D, CACNA1F, CACNA1S) and CHRNA7.
Amyloid beta protein 40/Amyloid beta protein 42 indirectly activates DKK1_2_4.
CHRM1 group activates GNAQ.
GNAQ activates PLCB.
PLCB activates D-myo-Inositol 1,4,5-trisphosphate.
D-myo-Inositol 1,4,5-trisphosphate activates ITPR1/ITPR2/ITPR3.
TNFRSF6/TNFRSF1A activates FADD.
FADD activates CASP8.
CASP8 activates BID and CASP3.
DKK1_2_4 inhibits WNT1 group (WNT1, WNT2, WNT3, WNT4, WNT5, WNT6, WNT7, WNT8, WNT9, WNT10, WNT11, WNT16).
WNT1 group activates the complex of LRP5_6 + FZD1_7 group (FZD1_7, FZD2, FZD3, FZD4, FZD5_8, FZD6, FZD9_10, FZDN).
The complex of LRP5_6 + FZD1_7 group activates DVL.
DVL inhibits GSK3B.
GSK3B activates MAPT by phosphorylation.
GSK3B inhibits CTNNB1 by phosphorylation.
MAPT inhibits TUBA and TUBB.
AGER activates NOX1/CYBB/NOX4 and HRAS/KRAS/NRAS.
HRAS/KRAS/NRAS activates ARAF/BRAF/RAF1.
ARAF/BRAF/RAF1 activates MAP2K1/MAP2K2 by phosphorylation.
MAP2K1/MAP2K2 activates ERK by phosphorylation.
NOX1/CYBB/NOX4 activates Superoxide.
Superoxide activates RELA/NFKB1.
RELA/NFKB1 induces expression of NOS2, PTGS2, TNF, IL6, IL1A/IL1B and CSF1.
Calcium cation activates PPP3C/PPP3R, NOS1, CAPN1/CAPN2 and CALM.
Calcium cation indirectly activates ERK.
ERK activates CASP3.
CALM activates PPP3C/PPP3R.
PPP3C/PPP3R activates BAD by dephosphorylation.
PPP3C/PPP3R activates GSK3B.
GSK3B activates ARAF/BRAF/RAF1 and MAP2K1/MAP2K2 by phosphorylation.
NOS1 activates Nitric oxide.
Nitric oxide activates Peroxynitrite.
CAPN1/CAPN2 activates CDK5R1.
PSEN1/PSEN2 activates RYR3 and ITPR1/ITPR2/ITPR3.
PSEN1/PSEN2 inhibits EIF2AK3 and ERN1.
PSEN1/PSEN2 indirectly inhibits ATF6A.
EIF2AK3 activates EIF2S1.
EIF2S1 activates ATF4.
ATF4 induces expression of DDIT3.
ERN1 activates XBP1.
ERN1 binds TRAF2.
TRAF2 activates MAP3K5.
MAP3K5 activates MAP2K7 by phosphorylation.
MAP2K7 activates JNK by phosphorylation.
ATF6A induces expression of XBP1 and DDIT3.
Amyloid beta protein 40/Amyloid beta protein 42 inhibits the complex of PSMA6 group (PSMA6, PSMA2, PSMA4, PSMA7, PSMA5, PSMA1, PSMA3, PSMB6, PSMB7, PSMB3, PSMB2, PSMB5, PSMB1, PSMB4) + PSMC2 group (PSMC2, PSMC1, PSMC4, PSMC6, PSMC3, PSMC5, PSMD2, PSMD1, PSMD3, PSMD9, PSMD12, PSMD11, PSMD6, PSMD7, PSMD13, PSMD4, PSMD14, PSMD8, RPN13, SHFM1).
CASP12 activates CASP3.
Zinc cation activates GSK3B.
Amyloid beta protein 40/Amyloid beta protein 42 activates MAP3K5.
Fe2+ activates CDK5.
CDK5 activates GSK3B.
CDK5 activates MAPT by phosphorylation.
CDK5R1 activates MAPT by phosphorylation.
CASP3 activates MAPT.
CASP7 activates MAPT.
PSEN1 activates GSK3B.
GSK3B inhibits KIF5/KLC by phosphorylation.
[Protein]-N(epsilon)-(carboxymethyl)lysine/[Protein]-N(epsilon)-(carboxyethyl)lysine/[Protein]-pyrraline activates AGER.
AMBRA1 activates BECN by phosphorylation.
TNF activates TNFRSF1A.
INS activates INSR.
INSR activates IRS1 group (IRS1, IRS2, IRS3, IRS4) by phosphorylation.
IRS1 group activates PIK3CA_B_D/PIK3R1_2_3.
PIK3CA_B_D/PIK3R1_2_3 activates Phosphatidylinositol-3,4,5-trisphosphate.
Phosphatidylinositol-3,4,5-trisphosphate activates AKT.
EIF2AK2 inhibits IRS1 group by phosphorylation.
JNK inhibits IRS1 group by phosphorylation.
IKBKA/IKBKB/IKBKG inhibits IRS1 group by phosphorylation.
MTOR inhibits the complex of ULK1/ULK2 + ATG13 + RB1CC1 + ATG101 by phosphorylation.
The complex of BECN + PIK3R4 + PIK3C3 + ATG14L + NRBF2 activates 1-Phosphatidyl-1D-myo-inositol 3-phosphate.
1-Phosphatidyl-1D-myo-inositol 3-phosphate activates WIPI1_2.
ATG2 binds WIPI1_2.

[Orthologs on the map]
glyceraldehyde 3-phosphate dehydrogenase (phosphorylating) (GAPDH, gapA, K00134) [EC 1.2.1.12]: human GAPDH; budding yeast TDH3, TDH1, TDH2; E. coli gapA
wingless-type MMTV integration site family, member 2 (WNT2, K00182): human WNT2, WNT2B
succinate dehydrogenase (ubiquinone) flavoprotein subunit (SDHA, SDH1, K00234) [EC 1.3.5.1]: human SDHA; budding yeast SDH9, SDH1
succinate dehydrogenase (ubiquinone) iron-sulfur subunit (SDHB, SDH2, K00235) [EC 1.3.5.1]: human SDHB; budding yeast SDH2
succinate dehydrogenase (ubiquinone) cytochrome b560 subunit (SDHC, SDH3, K00236): human SDHC; budding yeast SDH3, SHH3
succinate dehydrogenase (ubiquinone) membrane anchor subunit (SDHD, SDH4, K00237): human SDHD; budding yeast SDH4, SHH4
wingless-type MMTV integration site family, member 3 (WNT3, K00312): human WNT3, WNT3A
wingless-type MMTV integration site family, member 4 (WNT4, K00408): human WNT4
ubiquinol-cytochrome c reductase iron-sulfur subunit (UQCRFS1, RIP1, K00411) [EC 7.1.1.8]: human UQCRFS1; budding yeast RIP1
ubiquinol-cytochrome c reductase cytochrome b subunit (CYTB, petB, K00412): human MT-CYB; budding yeast COB, BI2, BI3, BI4
ubiquinol-cytochrome c reductase cytochrome c1 subunit (CYC1, CYT1, K00413): human CYC1; budding yeast CYT1
ubiquinol-cytochrome c reductase core subunit 1 (QCR1, UQCRC1, K00414): human UQCRC1; budding yeast COR1
ubiquinol-cytochrome c reductase core subunit 2 (QCR2, UQCRC2, K00415): human UQCRC2; budding yeast QCR2
ubiquinol-cytochrome c reductase subunit 6 (QCR6, UQCRH, K00416): human UQCRHL, UQCRH; budding yeast QCR6
ubiquinol-cytochrome c reductase subunit 7 (QCR7, UQCRB, K00417): human UQCRB; budding yeast QCR7
ubiquinol-cytochrome c reductase subunit 8 (QCR8, UQCRQ, K00418): human UQCRQ; budding yeast QCR8
ubiquinol-cytochrome c reductase subunit 9 (QCR9, UCRC, K00419): human UQCR10; budding yeast QCR9
ubiquinol-cytochrome c reductase subunit 10 (QCR10, UQCR, K00420): human UQCR11; budding yeast QCR10
wingless-type MMTV integration site family, member 5 (WNT5, K00444): human WNT5A, WNT5B
wingless-type MMTV integration site family, member 6 (WNT6, K00445): human WNT6
wingless-type MMTV integration site family, member 7 (WNT7, K00572): human WNT7A, WNT7B
wingless-type MMTV integration site family, member 8 (WNT8, K00714): human WNT8A, WNT8B
phosphatidylinositol 3-kinase (PIK3C3, VPS34, K00914) [EC 2.7.1.137]: human PIK3C3; budding yeast VPS34
phosphatidylinositol-4,5-bisphosphate 3-kinase catalytic subunit alpha/beta/delta (PIK3CA_B_D, K00922) [EC 2.7.1.153]: human PIK3CA, PIK3CB, PIK3CD, PIK3CG
lipoprotein lipase (LPL, K01059) [EC 3.1.1.34]: human LPL
wingless-type MMTV integration site family, member 9 (WNT9, K01064): human WNT9A, WNT9B
wingless-type MMTV integration site family, member 10 (WNT10, K01357): human WNT10B, WNT10A
calpain-1 (CAPN1, K01367) [EC 3.4.22.52]: human CAPN1
wingless-type MMTV integration site family, member 11 (WNT11, K01384): human WNT11
neprilysin (MME, CD10, K01389) [EC 3.4.24.11]: human MME
insulysin (IDE, ide, K01408) [EC 3.4.24.56]: human IDE; budding yeast STE23
wingless-type MMTV integration site family, member 16 (WNT16, K01558): human WNT16
apoptotic protease-activating factor (APAF1, K02084): human APAF1
adenomatosis polyposis coli protein (APC, K02085): human APC2, APC
cyclin-dependent kinase 5 (CDK5, K02090) [EC 2.7.11.22]: human CDK5
catenin beta 1 (CTNNB1, K02105): human CTNNB1
F-type H+-transporting ATPase subunit 8 (ATPeF08, MTATP8, K02125): human MT-ATP8; budding yeast ATP8
F-type H+-transporting ATPase subunit a (ATPeF0A, MTATP6, K02126): human MT-ATP6; budding yeast ATP6
F-type H+-transporting ATPase subunit b (ATPeF0B, ATP5F1, K02127): human ATP5PB; budding yeast ATP4
F-type H+-transporting ATPase subunit c (ATPeF0C, ATP5G, K02128): human ATP5MC1, ATP5MC2, ATP5MC3; budding yeast OLI1
F-type H+-transporting ATPase subunit 6 (ATPeF0F6, ATP5J, K02131): human ATP5PF
F-type H+-transporting ATPase subunit alpha (ATPeF1A, ATP5A1, K02132): human ATP5F1A; budding yeast ATP1
F-type H+-transporting ATPase subunit beta (ATPeF1B, ATP5B, K02133) [EC 7.1.2.2]: human ATP5F1B; budding yeast ATP2
F-type H+-transporting ATPase subunit delta (ATPeF1D, ATP5D, K02134): human ATP5F1D; budding yeast ATP16
F-type H+-transporting ATPase subunit epsilon (ATPeF1E, ATP5E, K02135): human ATP5F1E; budding yeast ATP15
F-type H+-transporting ATPase subunit gamma (ATPeF1G, ATP5C1, K02136): human ATP5F1C; budding yeast ATP3
F-type H+-transporting ATPase subunit O (ATPeF0O, ATP5O, K02137): human ATP5PO; budding yeast ATP5
F-type H+-transporting ATPase subunit d (ATPeF0D, ATP5H, K02138): human ATP5PD; budding yeast ATP7
axin 1 (AXIN1, K02157): human AXIN1
Bcl-2-antagonist of cell death (BAD, K02158): human BAD
dickkopf 1/2/4 (DKK1_2_4, K02165): human DKK1, DKK4, DKK2
calmodulin (CALM, K02183): human CALML6, CALML5, CALM1, CALM2, CALM3, CALML3, CALML4; budding yeast CMD1
caspase 3 (CASP3, K02187) [EC 3.4.22.56]: human CASP3
frizzled 2 (FZD2, K02235): human FZD2
cytochrome c oxidase subunit 1 (COX1, K02256) [EC 7.1.1.9]: human MT-CO1; budding yeast COX1, AI4, AI5_ALPHA
cytochrome c oxidase subunit 2 (COX2, K02261): human MT-CO2; budding yeast COX2
cytochrome c oxidase subunit 3 (COX3, K02262): human MT-CO3; budding yeast COX3
cytochrome c oxidase subunit 4 (COX4, K02263): human COX4I1, COX4I2; budding yeast COX5B, COX5A
cytochrome c oxidase subunit 5a (COX5A, K02264): human COX5A; budding yeast COX6
cytochrome c oxidase subunit 5b (COX5B, K02265): human COX5B; budding yeast COX4
cytochrome c oxidase subunit 6a (COX6A, K02266): human COX6A1, COX6A2; budding yeast COX13
cytochrome c oxidase subunit 6b (COX6B, K02267): human COX6B2, COX6B1; budding yeast COX12
cytochrome c oxidase subunit 6c (COX6C, K02268): human COX6C
cytochrome c oxidase subunit 7a (COX7A, K02270): human COX7A1, COX7A2, COX7A2L
cytochrome c oxidase subunit 7b (COX7B, K02271): human COX7B, COX7B2
cytochrome c oxidase subunit 7c (COX7C, K02272): human COX7C; budding yeast COX8
cytochrome c oxidase subunit 8 (COX8, K02273): human COX8A, COX8C
frizzled 3 (FZD3, K02329): human FZD3
segment polarity protein dishevelled (DVL, K02353): human DVL1, DVL2, DVL3
frizzled 4 (FZD4, fz4, K02354): human FZD4
FAS-associated death domain protein (FADD, K02373): human FADD
frizzled 5/8 (FZD5_8, fz2, K02375): human FZD5, FZD8
frizzled 6 (FZD6, K02376): human FZD6
frizzled 1/7 (FZD1_7, fz, K02432): human FZD1, FZD7
nuclear factor NF-kappa-B p105 subunit (NFKB1, K02580): human NFKB1
phosphoinositide-3-kinase regulatory subunit alpha/beta/delta (PIK3R1_2_3, K02649): human P3R3URF-PIK3R3, PIK3R5, PIK3R1, PIK3R2, PIK3R3
20S proteasome subunit alpha 6 (PSMA1, K02725) [EC 3.4.25.1]: human PSMA1; budding yeast PRE5
20S proteasome subunit alpha 2 (PSMA2, K02726) [EC 3.4.25.1]: human PSMA2; budding yeast PRE8
20S proteasome subunit alpha 7 (PSMA3, K02727) [EC 3.4.25.1]: human PSMA3; budding yeast PRE10
20S proteasome subunit alpha 3 (PSMA4, K02728) [EC 3.4.25.1]: human PSMA4; budding yeast PRE9
20S proteasome subunit alpha 5 (PSMA5, K02729) [EC 3.4.25.1]: human PSMA5; budding yeast PUP2
20S proteasome subunit alpha 1 (PSMA6, K02730) [EC 3.4.25.1]: human PSMA6; budding yeast SCL1
20S proteasome subunit alpha 4 (PSMA7, K02731) [EC 3.4.25.1]: human PSMA8, PSMA7; budding yeast PRE6
20S proteasome subunit beta 6 (PSMB1, K02732) [EC 3.4.25.1]: human PSMB1; budding yeast PRE7
20S proteasome subunit beta 4 (PSMB2, K02734) [EC 3.4.25.1]: human PSMB2; budding yeast PRE1
20S proteasome subunit beta 3 (PSMB3, K02735) [EC 3.4.25.1]: human PSMB3; budding yeast PUP3
20S proteasome subunit beta 7 (PSMB4, K02736) [EC 3.4.25.1]: human PSMB4; budding yeast PRE4
20S proteasome subunit beta 5 (PSMB5, K02737) [EC 3.4.25.1]: human PSMB5; budding yeast PRE2
20S proteasome subunit beta 1 (PSMB6, K02738) [EC 3.4.25.1]: human PSMB6; budding yeast PRE3
20S proteasome subunit beta 2 (PSMB7, K02739) [EC 3.4.25.1]: human PSMB7; budding yeast PUP1
GTPase HRas (HRAS, K02833): human HRAS
frizzled 9/10 (FZD9_10, CD349_50, K02842): human FZD10, FZD9
26S proteasome regulatory subunit N1 (PSMD2, RPN1, K03028): human PSMD2; budding yeast RPN1
26S proteasome regulatory subunit N10 (PSMD4, RPN10, K03029): human PSMD4; budding yeast RPN10
26S proteasome regulatory subunit N11 (PSMD14, RPN11, K03030): human PSMD14; budding yeast RPN11
26S proteasome regulatory subunit N12 (PSMD8, RPN12, K03031): human PSMD8; budding yeast RPN12
26S proteasome regulatory subunit N2 (PSMD1, RPN2, K03032): human PSMD1; budding yeast RPN2
26S proteasome regulatory subunit N3 (PSMD3, RPN3, K03033): human PSMD3; budding yeast RPN3
26S proteasome regulatory subunit N5 (PSMD12, RPN5, K03035): human PSMD12; budding yeast RPN5
26S proteasome regulatory subunit N6 (PSMD11, RPN6, K03036): human PSMD11; budding yeast RPN6
26S proteasome regulatory subunit N7 (PSMD6, RPN7, K03037): human PSMD6; budding yeast RPN7
26S proteasome regulatory subunit N8 (PSMD7, RPN8, K03038): human PSMD7; budding yeast RPN8
26S proteasome regulatory subunit N9 (PSMD13, RPN9, K03039): human PSMD13; budding yeast RPN9
26S proteasome regulatory subunit T1 (PSMC2, RPT1, K03061): human PSMC2; budding yeast RPT1
26S proteasome regulatory subunit T2 (PSMC1, RPT2, K03062): human PSMC1; budding yeast RPT2
26S proteasome regulatory subunit T3 (PSMC4, RPT3, K03063): human PSMC4; budding yeast RPT3
26S proteasome regulatory subunit T4 (PSMC6, RPT4, K03064): human PSMC6; budding yeast RPT4
26S proteasome regulatory subunit T5 (PSMC3, RPT5, K03065): human PSMC3; budding yeast RPT5
26S proteasome regulatory subunit T6 (PSMC5, RPT6, K03066): human PSMC5; budding yeast RPT6
low density lipoprotein receptor-related protein 5/6 (LRP5_6, K03068): human LRP6, LRP5
frequently rearranged in advanced T-cell lymphomas 1 (FRAT1, K03069): human FRAT1
glycogen synthase kinase 3 beta (GSK3B, K03083) [EC 2.7.11.26]: human GSK3B
frequently rearranged in advanced T-cell lymphomas 2 (FRAT2, K03096): human FRAT2
casein kinase II subunit alpha (CSNK2A, K03097) [EC 2.7.11.1]: human CSNK2A1, CSNK2A2, CSNK2A3; budding yeast CKA1, CKA2
casein kinase II subunit beta (CSNK2B, K03115): human CSNK2B; budding yeast CKB1, CKB2
tumor necrosis factor superfamily, member 2 (TNF, TNFA, K03156): human TNF
tumor necrosis factor receptor superfamily member 1A (TNFRSF1A, TNFR1, K03158): human TNFRSF1A
TNF receptor-associated factor 2 (TRAF2, K03173) [EC 2.3.2.27]: human TRAF2
wingless-type MMTV integration site family, member 1 (WNT1, K03209): human WNT1
translation initiation factor 2 subunit 1 (EIF2S1, K03237): human EIF2S1; budding yeast SUI2
calpain-2 (CAPN2, K03853) [EC 3.4.22.53]: human CAPN2
NADH-ubiquinone oxidoreductase chain 1 (ND1, K03878) [EC 7.1.1.2]: human MT-ND1
NADH-ubiquinone oxidoreductase chain 2 (ND2, K03879) [EC 7.1.1.2]: human MT-ND2
NADH-ubiquinone oxidoreductase chain 3 (ND3, K03880) [EC 7.1.1.2]: human MT-ND3
NADH-ubiquinone oxidoreductase chain 4 (ND4, K03881) [EC 7.1.1.2]: human MT-ND4
NADH-ubiquinone oxidoreductase chain 4L (ND4L, K03882) [EC 7.1.1.2]: human MT-ND4L
NADH-ubiquinone oxidoreductase chain 5 (ND5, K03883) [EC 7.1.1.2]: human MT-ND5
